The Choline Transporter-like (CTL) Family (TC 2.A.92)

Transporter Classification Database family. Class 2: Electrochemical Potential-driven Transporters; subclass 2.A: Porters (uniporters, symporters, antiporters). 10 transport systems.

2.A.92.1.1  The skeletal muscle, Na+-dependent, choline transporter-like protein, CTL-1 (SLC44A1; 653 aas) (Yuan et al., 2004) (Present in the plasma membrane, mitochondria and endosomes; catalyzes choline uptake into mitochondria (Michel and Bakovic, 2009).
Example: CTL-1 of Mus musculus (Q6X893) [Eukaryotes]
Substrates: sodium(1+), choline
Protein: Slc44a1 (Q6X893) - Choline transporter-like protein 1 - Mus musculus (Mouse) - 9 TMS - Cell membrane / Multi-pass membrane protein
PMIDs: 15474312, 15489334, 19357133
Pfam: PF04515

2.A.92.1.2  The inner ear choline transporter-like transporter glycoprotein CLT-2 (CTL2; SLC44A2; 706 aas), target of autoimmune hearing loss (Nair et al., 2004; Kleopa, 2011). CTL2 co-precipitates with multiple isoforms of cochlin (TC# 8.A.54.1.3) which is mutated in individuals with DFNA9 hearing loss (Kommareddi et al. 2007).
Example: CTL-2 of Homo sapiens (Q8BY89) [Animals]
Substrates: choline
Protein: Slc44a2 (Q8BY89) - Choline transporter-like protein 2 - Mus musculus (Mouse) - 11 TMS - Membrane / Multi-pass membrane protein
PMIDs: 16141072, 15489334, 19656770, 19349973
Pfam: PF04515

2.A.92.1.3  solute carrier family 44, member 3AnimalsSLC44A3 of Homo sapiens
Protein: SLC44A3 (Q8N4M1) - Choline transporter-like protein 3 - Homo sapiens (Human) - 9 TMS - Membrane / Multi-pass membrane protein
PMIDs: 14702039, 16710414, 15489334, 12975309, 10677542, 21248752
Pfam: PF04515

2.A.92.1.4  Choline/ethanolamine transporter-like protein 2, CTL2 (Solute carrier family 44 member 2, SLC44A2) of 706 aas and 9 or 10 TMSs. Slc44A2/HNA-3a is important for the adhesion and activation of neutrophils in veins under inflammation and when submitted to specific shears. The fact that neutrophils expressing Slc44a2/HNA-3b have a different response on von Willebrand factor (VWF) under the conditions tested could explain the association between HNA-3b and a reduced risk for venous thrombosis (VT) in humans (Zirka et al. 2021). See also TC# 2.A.92.1.2 for another human isoform with 91% identity. Protein Msp (Major sheath protein) is a component of the cell surface dentilisin protease complex (TC# 9.B.355.1.1).
Example: SLC44A2 of Homo sapiens [Animals]
Substrates: choline, ethanolamine
Protein: SLC44A2 (Q8IWA5) - Choline transporter-like protein 2 - Homo sapiens (Human) - 11 TMS - Membrane / Multi-pass membrane protein
PMIDs: 10677542, 14973250, 14702039, 15057824, 15489334, 17974005, 16303743, 17926100, 19159218, 19349973, 20665236
Pfam: PF04515

2.A.92.1.5  Choline transporter-like protein 5 (Solute carrier family 44 member 5)AnimalsSLC44A5 of Homo sapiens
Substrates: choline
Protein: SLC44A5 (Q8NCS7) - Choline transporter-like protein 5 - Homo sapiens (Human) - 10 TMS - Membrane / Multi-pass membrane protein
PMIDs: 14702039, 16710414, 15489334, 15715662
Pfam: PF04515

2.A.92.1.6  Choline/ethanolamine transporter, choline transporter-like protein 1 (CTL1; CDW92) (Solute carrier family 44 member 1, SLV44A1) (CD antigen CD92) (Taylor et al. 2021). It transports both choline and ethanolamine (Taylor et al. 2021). The transcriptional regulation and splice variation of the encoding gene have been studied (Yuan et al. 2006). It is found in many tissues including red blood cells (Bryk and Wiśniewski 2017). May be involved in neurodevelopmental disorders (Reuter et al. 2017). CTL1 and CTL2 proteins are present in the plasma membrane and mitochondria, respectively. They have intermediate affinities for choline (Iwao et al. 2016), but it has also been reported that CTL1 has high affinity for ethanolamine while CTL2 has low affinity (Taylor et al. 2021).
Example: SLC44A1 of Homo sapiens [Animals]
Substrates: choline, ethanolamine
Protein: SLC44A1 (Q8WWI5) - Choline transporter-like protein 1 - Homo sapiens (Human) - 9 TMS - Cell membrane / Multi-pass membrane protein
PMIDs: 10677542, 11698453, 15715662, 15164053, 15489334, 18669648, 19357133
Pfam: PF04515

2.A.92.1.7  Human thiamine pyrophosphate uptake porter, TPPT, a 10 TMS glycoprotein glycosylated on five asparagine residues, some of which are necessary for function (Nabokina et al. 2016). (Solute carrier family 44 member 4).
Example: SLC44A4 of Homo sapiens [Animals]
Substrates: thiamine(1+)
Protein: SLC44A4 (Q53GD3) - Choline transporter-like protein 4 - Homo sapiens (Human)
PMIDs: 14702039, 12975309, 14656967, 14574404, 15489334, 12067718, 17974005, 10677542, 16959974
Pfam: PF04515

2.A.92.1.8  Protein PNS1 (pH nine-sensitive protein 1)FungiPNS1 of Saccharomyces cerevisiae S288c
Protein: PNS1 (Q12412) - Protein PNS1 - Saccharomyces cerevisiae (strain ATCC 204508 / S288c) (Baker's yeast) - 10 TMS - Cell membrane / Multi-pass membrane protein
PMIDs: 8972579, 9169874, 17322287, 14562095, 15002745
Pfam: PF04515

2.A.92.1.9  CTL-like protein DDB_G0288717AmoebaDDB_G0288717 of Dictyostelium discoideum
Protein: DDB_G0288717 (Q54IJ2) - CTL-like protein DDB_G0288717 - Dictyostelium discoideum (Social amoeba) - 10 TMS - Membrane / Multi-pass membrane protein
PMIDs: 15875012
Pfam: PF04515

2.A.92.1.10  Choline transporter 1, CHER1, CLT1, SIC1, of 700 aas and 9 TMSs in a 1 + 2 + 2 + 2 + 2 TMS arrangement. It is a choline transporter involved in the regulation of choline metabolite homeostasis during root and phloem development (Dettmer et al. 2014). It is also a regulator of vesicle trafficking, including endocytosis, and is necessary for secondary plasmodesmata (PD) formation and development via the secretory trafficking regulation of proteins required for PD development, thus influencing intercellular communication (Kraner et al. 2017, Gao et al. 2017). It is required for procambium maintenance and sieve plate development (e.g. sieve plate and sieve pore elaboration) to mediate long-distance cell-to-cell communication via symplastic transport through the phloem (Dettmer et al. 2014).
Example: CHER1 of Arabidopsis thaliana
Substrates: choline
Protein: CHER1 (Q94AN2) - Choline transporter protein 1 - Arabidopsis thaliana (Mouse-ear cress) - 9 TMS - Early endosome membrane / Multi-pass membrane protein